Pathway figure: Metabolic pathways for B vitamin biosynthesis in the genome of C
Paper: Vitamin supplementation by gut symbionts ensures metabolic homeostasis in an insect host. Hassan Salem, et al. Proc Biol Sci. 2014 Dec 7;281(1796):20141838. PMC4213650, F6
Candidate Homo sapiens genes, from OCR of the figure and alias matching: AIR, AIRN, B3GNT2, ACAT1, TXNIP, NEUROD1, TUBB4B, BRCA2, FANCD2, PSEN1, FMN1, NAPRT, NMNAT1, EEF1B2P2, BHLHE22, PAND1, TUBB4A, MTG1

Caption: Metabolic pathways for B vitamin biosynthesis in the genome of C. glomerans. Each arrow represents one step in the biosynthetic pathway. Enzyme names in green font indicate that a candidate gene for this step was detected in the annotated genome sequence. Enzyme names in blue indicate that a candidate gene for this step was detected in the host's genome (see figures a and a).
